Organism: Mycobacterium avium

Sub-pathway: L-valine from pyruvate
Step 1 of 4: Acetolactate synthase, gene ilvB, UniProt Q59498, EC 2.2.1.6
  2 pyruvate + H(+) = (2S)-2-acetolactate + CO2 [RHEA:25249]
  Cofactors: Mg(2+), thiamine diphosphate
Step 1 of 4: Acetolactate synthase small subunit, gene ilvH, UniProt Q59499, EC 2.2.1.6
  2 pyruvate + H(+) = (2S)-2-acetolactate + CO2 [RHEA:25249]
Step 2 of 4: Ketol-acid reductoisomerase (NADP(+)), gene ilvC, UniProt Q59500, EC 1.1.1.86
  (2R)-2,3-dihydroxy-3-methylbutanoate + NADP(+) = (2S)-2-acetolactate + NADPH + H(+) [RHEA:22068]
  (2R,3R)-2,3-dihydroxy-3-methylpentanoate + NADP(+) = (S)-2-ethyl-2-hydroxy-3-oxobutanoate + NADPH + H(+) [RHEA:13493]
  Cofactors: Mg(2+)
  Function: Involved in the biosynthesis of branched-chain amino acids (BCAA). Catalyzes an alkyl-migration followed by a ketol-acid reduction of (S)-2-acetolactate (S2AL) to yield (R)-2,3-dihydroxy-isovalerate. In the isomerase reaction, S2AL is rearranged via a Mg-dependent methyl migration to produce 3-hydroxy-3-methyl-2-ketobutyrate (HMKB). In the reductase reaction, this 2-ketoacid undergoes a metal-dependent reduction by NADPH to yield (R)-2,3-dihydroxy-isovalerate.
  Evidence for the pathway: by sequence model

Pathway: L-valine biosynthesis (amino-acid biosynthesis) in Mycobacterium avium.
